EC 1.6.5.2: NAD(P)H dehydrogenase (quinone) (BRENDA) (part 1 of 10)
Synonyms: azoreductase, chromate reductase, ChrR, dehydrogenase, reduced nicotinamide adenine dinucleotide (phosphate, quinone), diaphorase, DPND, DPNH-diaphorase, DT-diaphorase, DTD, EC 1.6.99.2, flavoprotein NAD(P)H-quinone reductase, FMN-dependent NAD(P)H:quinone oxidoreductase, Internal NADH dehydrogenase, MdaB, Menadione oxidoreductase, Menadione reductase, NAD(P)H dehydrogenase, NAD(P)H dehydrogenase complex, NAD(P)H menadione reductase, NAD(P)H quinone oxidoreductase, NAD(P)H quinone oxidoreductase-1, NAD(P)H quinone oxidoreductase1, NAD(P)H quinone reductase, NAD(P)H quinone-oxidoreductase 1, NAD(P)H-QR, NAD(P)H-quinone dehydrogenase, NAD(P)H-quinone oxidoreductase, NAD(P)H: (quinone acceptor) oxidoreductase, NAD(P)H: (quinone-acceptor)oxidoreductase, NAD(P)H: menadione oxidoreductase, NAD(P)H: Quinone oxidoreductase, NAD(P)H: quinone oxidoreductase 1, NAD(P)H: quinone oxidoreductase-1, NAD(P)H: quinone reductase, NAD(P)H:quinone acceptor oxidoreductase, NAD(P)H:quinone oxidoreducatase 1, NAD(P)H:quinone oxidoreductase, NAD(P)H:quinone oxidoreductase 1, NAD(P)H:quinone oxidoreductase I, NAD(P)H:quinone oxidoreductase-1, NAD(P)H:quinone reductase, NAD(P)H:quinoneoxidoreductase 1, NADH-menadione reductase, NADH:quinone oxidoreductase 1, NADPH quinone reductase, NADPH: quinone oxidoreductase-1, NADPH:quinone oxidoreductase, NADPH:quinone oxidoreductase 1, NAD[P]H:quinone acceptor oxidoreductase 1, Naphthoquinone reductase, Ndh complex, NDH2, nicotinamide adenine dinucleotide phosphate:quinone oxidoreductase 1, NQO1, NRH:quinone reductase 1, p-Benzoquinone reductase, PfNdh2, Phylloquinone reductase, QOR2, QR1, QR2, Quinone reductase, quinone reductase 1, quinone reductase type 1, Reduced NAD(P)H dehydrogenase, reduced nicotinamide-adenine dinucleotide (phosphate) dehydrogenase, TcpB, TmQR2, type II NADH: quinone oxidoreductase, Viologen accepting pyridine nucleotide oxidoreductase, Vitamin K reductase, vitamin-K reductase, WrbA
BRENDA pathways: non-pathway related; oxidative phosphorylation; vitamin K-epoxide cycle
KEGG pathways: Aminobenzoate degradation; Biosynthesis of secondary metabolites; Chlorocyclohexane and chlorobenzene degradation; Microbial metabolism in diverse environments; Ubiquinone and other terpenoid-quinone biosynthesis
MetaCyc pathways: 4-nitrophenol degradation I; Fe(II) oxidation; NAD(P)/NADPH interconversion; NADH to cytochrome bd oxidase electron transfer I; NADH to cytochrome bd oxidase electron transfer II; NADH to cytochrome bo oxidase electron transfer I; NADH to cytochrome bo oxidase electron transfer II; NADH to dimethyl sulfoxide electron transfer; NADH to fumarate electron transfer; NADH to hydrogen peroxide electron transfer; NADH to trimethylamine N-oxide electron transfer; aerobic respiration I (cytochrome c); aerobic respiration II (cytochrome c) (yeast); aerobic respiration III (alternative oxidase pathway); menaquinol-4 biosynthesis II; mitochondrial NADPH production (yeast); nitrate reduction VIII (dissimilatory); nitrate reduction VIIIb (dissimilatory); superpathway of photosynthetic hydrogen production; vitamin K-epoxide cycle

Protein in Homo sapiens: studied in [Chen 1994, Chen 1995a, Phillips 1999, Swann 2001, Stiborova 2003, Gustafson 2003, SantaCruz 2004, Lyn-Cook 2006, Han 2007, Covarrubias 2006, Ergen 2008, Joung 2007, Jia 2008, Isbir 2008, Song 2008, Kim 2008a, Begleiter 2008, Choi 2007, Sripathy 2008, Newsome 2007, Bianchet 2008, Cabello 2009, Nolan 2010, Gonzalez-Aragon 2010, Douglas 2009]; studied in [Adler 2010, Mendoza 2012, Zhang 2011, Burke 2011, Siegel 2011, Gayam 2016]; NAD(P)H:quinone acceptor oxidoreductase 2 [Wu 1997]; NQO1 (P15559) [Faig 2000, Winski 2001, Asher 2006, Foppoli 2005, Reigan 2007, Nolan 2007, Colucci 2008, Nolan 2009, Rougee 2016, Newsome 2013, Sasaki 2014, Bian 2015, Nagata 2013, Zhang 2017a, Bian 2017, Lienhart 2014, Lienhart 2017, Glorieux 2016, Bang 2017, Cui 2014, Okubo 2016, Kasai 2016, Zhang 2017b]; breast cancer cell lines [Pink 2000]; NQO1 (P15559) (comparison with quinone reductase 2) [Vella 2005]; recombinant enzyme [Guo 2005]; recombinant enzyme expressed in Chinese hamster ovary cells [Lee 2005]; patients with multiple sclerosis [van Horssen 2006]; isoform NQO2 [AbuKhader 2005]; recombinant enzyme, stably transfected to breast cancer cell line MDA468 [Guo 2006]; patients with sporadic colorectal cancer [van der Logt 2006]; recombinant isoform NQO1 [Moffit 2007]; patients with liver damage due to acetaminophen overdose or primary biliary cirrhosis [Aleksunes 2006]; patients with congestive heart failure after anthracycline treatment during childhood [Blanco 2008]; patients with urothelial cancer in Taiwan [Wang 2008]; recombinant protein [Colucci 2007]; NQO1 (P15559) (NQO1 (P15559): recombinant protein and in human colon adenocarcinoma cells) [Hassani 2008]; breast cancer patients [Fagerholm 2008]; NQO1 (P15559) (simoidoscopy patients) [Tijhuis 2008]
Reaction and mechanism in Homo sapiens: NAD(P)H + H+ + a quinone = NAD(P)+ + a hydroquinone (specific conformations of Y128 and F232 on the surface of the catalytic pocket are important for interaction of enzyme with p53 and other client proteins) [Asher 2006]
Natural substrates and products in Homo sapiens: NAD(P)H + H+ + a quinone -> NAD(P)+ + a hydroquinone (the enzyme catalyzes a detoxification process. QR1 gene expression is induced in response to xenobiotics, oxidants, heavy metals, UV light, and ionisation radiation. The enzyme is part of an electrophilic-induced and/or oxidative stress-induced cellular defense mechanism that includes the induction of more than two dozen defensive genes) [Vella 2005]; the enzyme is involved in the metabolic activation of carcinogenic aristolochic acid [Stiborova 2003]; NQO1 activity colocalizes closely with Alzheimers disease pathology supporting a presumed role as an antioxidant system upregulated in response to the oxidative stress of the Alzheimers disease process [SantaCruz 2004]; increased enzyme expression reflects an endogenous defense response against reactive oxygen species-mediated cellular toxicity [van Horssen 2006]; enzyme contributes to the capacity of keratinocytes to protect epidermis against oxidant stress [Foppoli 2005]; NADH + H+ + 17-(allylamino)-17-demethoxygeldanamycin -> ? (NAD(P)H:quinone oxidoreductase 1 in pancreatic cell lines metabolizes the heat shock protein 90 inhibitor 17-(allylamino)-17-demethoxygeldanamycin to the corresponding hydroquinone) [Siegel 2011]; NADPH + H+ + 17-(allylamino)-17-demethoxygeldanamycin -> ? (NAD(P)H:quinone oxidoreductase 1 in pancreatic cell lines metabolizes the heat shock protein 90 inhibitor 17-(allylamino)-17-demethoxygeldanamycin to the corresponding hydroquinone) [Siegel 2011]
Substrates and products in Homo sapiens: 2-methyl-1,4-naphthoquinone + NAD(P)H -> 2-methyl-1,4-naphthoquinol + NAD(P)+ (involved in the process of reductive activation of several cytotoxic antitumor quinones, such as mitomycins, anthracyclines and azaridinylbenzoquinones) [Chen 1995a]; 5-(1-aziridinyl)-3-(hydroxymethyl)-2-(3-hydroxy-1-propenyl)-1-methyl-1H-indole-4,7-dione + NAD(P)H -> 5-(1-aziridinyl)-3-(hydroxymethyl)-2-(3-hydroxy-1-propenyl)-1-methyl-1H-indole-4,7-diol + NAD(P)+ [Chen 1995a]; 5-(aziridin-1-yl)-2,4-dinitrobenzamide + NAD(P)H -> 5-(aziridin-1-yl)-4-hydroxylamino-2-nitrobenzamide + NAD(P)+ [Chen 1995a]; 5-(aziridin-1-yl)-2,4-dinitrobenzamide + reduced dihydronicotineamide riboside -> 5-(aziridin-1-yl)-4-hydroxylamino-2-nitrobenzamide + oxidized dihydronicotineamide riboside [Chen 1995a]; methyl red + NAD(P)H -> reduced methyl red + NAD(P)+ [Wu 1997]; oxidized 2,6-dichlorophenolindophenol + NADH + H+ <=> reduced 2,6-dichlorophenolindophenol + NAD+ [Wu 1997]; oxidized 2,6-dichlorophenolindophenol + NADPH + H+ <=> reduced 2,6-dichlorophenolindophenol + NADP+ [Wu 1997]; oxidized 3-(4,5-dimethylthiazol-2-yl)-2,5-diphenyltetrazolium + NADPH + H+ <=> reduced 3-(4,5-dimethylthiazol-2-yl)-2,5-diphenyltetrazolium + NADP+ [Wu 1997]; oxidized methyl red + reduced dihydronicotinamide riboside + H+ <=> reduced methyl red + oxidized dihydronicotinamide riboside [Wu 1997]; 3,4-dihydro-2,2-dimethyl-2H-naphthol[1,2-b]pyran-5,6-dione + NAD(P)H -> 3,4-dihydro-2,2-dimethyl-2H-naphthol[1,2-b]pyran-5,6-diol + NAD(P)+ (trivial name beta-lapachone, potent cytotoxic agent against various cancer cell lines) [Pink 2000]; indolequinones + NAD(P)H -> indolehydroquinones + NAD(P)+ (compounds with electron-withdrawing groups at the indole 3-position are among the best substrates, groups larger than methyl at N-1 are tolerated, compounds with a leaving group at the 3-indolyl methyl position inactivate the enzyme) [Swann 2001]; 2-methyl-1,4-naphthoquinone + NADH -> 2-methyl-1,4-naphthoquinol + NAD+ [Stiborova 2003]; 2-methyl-1,4-naphthoquinone + NADPH -> 2-methyl-1,4-naphthoquinol + NADp+ [Stiborova 2003]; NAD(P)H + H+ + 17-allylamino-demethoxygeldanamycin -> NAD(P)+ + reduced 17-allylamino-demethoxygeldanamycin (product: product exhibits superior Hsp90 inhibition and is involved in Hsp70 induction and Raf-1 degradation) [Guo 2005]; menadione + NADH -> reduced menadione + NAD+ [Han 2007, Nolan 2007, Newsome 2007, Nolan 2010, Gonzalez-Aragon 2010, Douglas 2009]; 5-aziridin-1-yl-2,4-dinitrobenzamide + NAD(P)H + H+ -> 5-aziridin-1-yl-4-(hydroxyamino)-2-nitrobenzamide (i.e. CB1954, anticancer prodrug) [AbuKhader 2005]
Substrates and products in Homo sapiens: 17-(2-dimethylylamino)ethylamino-17-demethoxygeldanamycin + NAD(P)H + H+ -> reduced 17-(2-dimethylylamino)ethylamino-17-demethoxygeldanamycin + NADP+ (product: reduced component is a more potent Hsp90 inhibitor than parent benzoquinone ansamycin) [Guo 2006]; 17-(2-pyrrolidin-1-yl)ethylamino-17-demethoxygeldanamycin + NAD(P)H + H+ -> reduced 17-(2-pyrrolidin-1-yl)ethylamino-17-demethoxygeldanamycin + NADP+ (product: reduced component is a more potent Hsp90 inhibitor than parent benzoquinone ansamycin) [Guo 2006]; 17-allylamino-17-demethoxygeldanamycin + NAD(P)H + H+ -> reduced 17-allylamino-17-demethoxygeldanamycin + NADP+ (product: reduced component is a more potent Hsp90 inhibitor than parent benzoquinone ansamycin) [Guo 2006]; 17-amino-17-demethoxygeldanamycin + NAD(P)H + H+ -> reduced 17-amino-17-demethoxygeldanamycin + NADP+ (product: reduced component is a more potent Hsp90 inhibitor than parent benzoquinone ansamycin) [Guo 2006]; geldanamycin + NAD(P)H + H+ -> reduced geldanamycin + NADP+ (product: reduced component is a more potent Hsp90 inhibitor than parent benzoquinone ansamycin) [Guo 2006]; acetaminophen + NAD(P)H + H+ <=> N-acetyl-p-benzoquinone imine + NAD(P)+ (product: enhanced levels of hepatic enzyme may detoxify N-acetyl-p-benzoquinone imine by reducing it back to acetaminophen) [Moffit 2007]; NADPH + H+ + oxidized 2,6-dichlorophenolindophenol -> NADP+ + reduced 2,6-dichlorophenolindophenol [Colucci 2007]; NADPH + H+ + quinone -> NADP+ + ? [Colucci 2007]; 7-N-(2-furoyl)demethyllavendamycin methyl ester + NADH -> ? + NAD+ (poor substrate) [Hassani 2008]; 7-N-acetyldemethyllavendamycin n-butyl amide + NADH -> ? + NAD+ (good substrate) [Hassani 2008]; 7-N-acetyldemethyllavendamycin sec-butyl amide + NADH -> ? + NAD+ (poor substrate) [Hassani 2008]; lavendamycin beta-hydroxyethyl ester + NADH -> ? + NAD+ (good substrate) [Hassani 2008]; NAD(P)H + H+ + oxidized 2,6-dichlorophenolindophenol -> NAD(P)+ + reduced 2,6-dichlorophenolindophenol [Tijhuis 2008, Nolan 2009]; 5-methoxy-1,2-dimethyl-3-(hydroxymethyl)indole-4,7-dione + NADH -> ? + NAD+ (is efficiently metabolized by NQO1) [Reigan 2007]; 5-methoxy-1,2-dimethyl-3-[(phenoxy)methyl]indole-4,7-dione + NADH -> ? + NAD+ (inefficient indolequinone substrate) [Reigan 2007]; 6-methoxy-1,2-dimethyl-3-(hydroxymethyl)indole-4,7-dione + NADH -> ? + NAD+ (is efficiently metabolized by NQO1) [Reigan 2007]; 6-methoxy-1,2-dimethyl-3-[(phenoxy)methyl]indole-4,7-dione + NADH -> ? + NAD+ (inefficient indolequinone substrate) [Reigan 2007]
Substrates and products in Homo sapiens: cytochrome C + menadione + NADH -> ? + reduced menadione + NAD+ [Choi 2007]; 2-acetoxymethyl-6-methoxy-1-methylbenzimidazole-4,7-dione + NADH -> ? + NAD+ [Newsome 2007]; 2-hydroxymethyl-5-methoxy-1-methylbenzimidazole-4,7-dione + NADH -> ? + NAD+ [Newsome 2007]; 2-hydroxymethyl-5-methoxybenzothiazole-4,7-dione + NADH -> ? + NAD+ [Newsome 2007]; 2-hydroxymethyl-6-methoxy-1-methylbenzimidazole-4,7-dione + NADH -> ? + NAD+ [Newsome 2007]; 5-methoxy-2-methylbenzothiazole-4,7-dione + NADH -> ? + NAD+ [Newsome 2007]; 6-methoxy-1-methyl-2-(4-nitrophenoxymethyl)benzimidazole-4,7-dione + NADH -> ? + NAD+ [Newsome 2007]; 6-methoxy-1-methylbenzimidazole-4,7-dione + NADH -> ? + NAD+ [Newsome 2007]; 2,3,5,6-tetramethyl-1,4-benzoquinone + NAD(P)H -> reduced 2,3,5,6-tetramethyl-1,4-benzoquinone + NAD(P)+ [Colucci 2008]; 2,5-bis(aziridin-1-yl)-3,6-dimethylcyclohexa-2,5-diene-1,4-dione + NAD(P)H -> 2,5-bis(aziridin-1-yl)-3,6-dimethylbenzene-1,4-diol + NAD(P)+ (excellent substrate) [Colucci 2008]; 2,5-bis(aziridin-1-yl)-3-(hydroxymethyl)-6-methylcyclohexane-1,4-dione + NAD(P)H -> 2,5-bis(aziridin-1-yl)-3-(hydroxymethyl)-6-methylbenzene-1,4-diol + NAD(P)+ (excellent substrate) [Colucci 2008]; 2,5-dimethoxy-1,3-benzothiazole-4,7-dione + NAD(P)H -> 2,5-dimethoxy-1,3-benzothiazole-4,7-diol + NAD(P)+ [Colucci 2008]; 2,5-dimethoxy-1-methyl-1H-benzimidazole-4,7-dione + NAD(P)H -> 2,5-dimethoxy-1-methyl-1H-benzimidazole-4,7-diol + NAD(P)+ [Colucci 2008]; 3-(hydroxymethyl)-5-methoxy-1-methyl-2-phenyl-1H-indole-4,7-dione + NAD(P)H -> 3-(hydroxymethyl)-5-methoxy-1-methyl-2-phenyl-1H-indole-4,7-diol + NAD(P)+ (excellent substrate) [Colucci 2008]; 5-aziridin-1-yl-3-(hydroxymethyl)-2-[(1E)-3-hydroxyprop-1-en-1-yl]-1-methyl-1H-indole-4,7-dione + NAD(P)H -> 5-aziridin-1-yl-3-(hydroxymethyl)-2-[(1E)-3-hydroxyprop-1-en-1-yl]-1-methyl-1H-indole-4,7-diol + NAD(P)+ [Colucci 2008]; alpha-tocopherolquinone + NAD(P)H -> reduced alpha-tocopherolquinone + NAD(P)+ [Colucci 2008]; beta-lapachone + NAD(P)H -> reduced beta-lapachone + NAD(P)+ [Colucci 2008]; diethyl [2,5-bis(aziridin-1-yl)-3,6-dioxocyclohexa-1,4-diene-1,4-diyl]biscarbamate + NAD(P)H -> diethyl [2,5-bis(aziridin-1-yl)-3,6-dihydroxybenzene-1,4-diyl]biscarbamate + NAD(P)+ [Colucci 2008]; duroquinone + NAD(P)H -> reduced duroquinone + NAD(P)+ [Colucci 2008]; geldanamycin + NAD(P)H -> reduced geldanamycin + NAD(P)+ (excellent substrate) [Colucci 2008]; mitomycin C + NAD(P)H -> reduced mitomycin C + NAD(P)+ (poor substrate) [Colucci 2008]
Substrates and products in Homo sapiens: streptonigrin + NAD(P)H -> reduced streptonigrin + NAD(P)+ (one of the best substrates for NQO1) [Colucci 2008]; ubiquinone + NAD(P)H -> reduced ubiquinone + NAD(P)+ [Colucci 2008]; no activity with 2-[2,4-dinitro-6-(trifluoromethyl)phenyl]-5-nitro-1,2,3,4-tetrahydronaphthalene and 2-(2,4-dinitrophenyl)-7-nitro-1,2,3,4-tetrahydronaphthalene [Burke 2011]; NADH + H+ + 1-[3,5-dinitro-2-(1,2,3,4-tetrahydronaphthalen-2-yl)phenyl]-1-oxohydrazinium -> ? [Burke 2011]; NADH + H+ + 10-nitro-5,6-dihydrobenzimidazo[2,1-a]isoquinoline 12-oxide -> ? [Burke 2011]; NADH + H+ + 10-nitro-5,6-dihydrobenzimidazo[2,1-a]isoquinoline-8-carboxamide 12-oxide -> ? [Burke 2011]; NADH + H+ + 10-nitro-5,6-dihydrobenzimidazo[2,1-a]isoquinoline-9-carboxamide 12-oxide -> ? [Burke 2011]; NADH + H+ + 2,10-dinitro-5,6-dihydrobenzimidazo[2,1-a]isoquinoline 12-oxide -> ? [Burke 2011]; NADH + H+ + 2,4-dinitro-5-(1,2,3,4-tetrahydronaphthalen-2-yl)benzamide -> ? [Burke 2011]; NADH + H+ + 2,4-dinitro-5-(5-nitro-1,2,3,4-tetrahydronaphthalen-2-yl)benzamide -> ? [Burke 2011]; NADH + H+ + 2,4-dinitro-5-(7-nitro-1,2,3,4-tetrahydronaphthalen-2-yl)benzamide -> ? [Burke 2011]; NADH + H+ + 2-(2,4,6-trinitrophenyl)-1,2,3,4-tetrahydronaphthalene -> ? [Burke 2011]; NADH + H+ + 2-(2,4-dinitrophenyl)-1,2,3,4-tetrahydronaphthalene -> ? [Burke 2011]; NADH + H+ + 2-(2,4-dinitrophenyl)-5-nitro-1,2,3,4-tetrahydronaphthalene -> ? [Burke 2011]; NADH + H+ + 2-(3,5-dinitropyridin-2-yl)-1,2,3,4-tetrahydroisoquinoline -> ? [Burke 2011]; NADH + H+ + 2-[2,4-dinitro-6-(trifluoromethyl)phenyl]-1,2,3,4-tetrahydronaphthalene -> ? [Burke 2011]; NADH + H+ + 2-[2,4-dinitro-6-(trifluoromethyl)phenyl]-5-nitro-1,2,3,4-tetrahydronaphthalene -> ? [Burke 2011]; NADH + H+ + 2-[2,4-dinitro-6-(trifluoromethyl)phenyl]-7-nitro-1,2,3,4-tetrahydronaphthalene -> ? [Burke 2011]; NADH + H+ + 3,5-dinitro-2-(1,2,3,4-tetrahydronaphthalen-2-yl)benzamide -> ? [Burke 2011]; NADH + H+ + 3,5-dinitro-2-(1,2,3,4-tetrahydronaphthalen-2-yl)benzoic acid -> ? [Burke 2011]; NADH + H+ + 3,5-dinitro-2-(7-nitro-1,2,3,4-tetrahydronaphthalen-2-yl)benzoic acid -> ? [Burke 2011]; NADH + H+ + 4,10-dinitro-5,6-dihydrobenzimidazo[2,1-a]isoquinoline 12-oxide -> ? [Burke 2011]; NADH + H+ + 4,10-dinitro-5,6-dihydrobenzimidazo[2,1-a]isoquinoline-9-carboxamide 12-oxide -> ? [Burke 2011]; NADH + H+ + 4,10-dinitro-8-(trifluoromethyl)-5,6-dihydrobenzimidazo[2,1-a]isoquinoline 12-oxide -> ? [Burke 2011]; NADH + H+ + 5,6-dihydro-10-nitropyrido[3'',2'':4',5']imidazo[2',1'-a]isoquinoline 12-oxide -> ? [Burke 2011]

References:
[Chen 1994] Chen, S.; Clarke, P.E.; Martino, P.A.; Deng, P.S.K.; Yeh, C.H.; Lee, T.D.; Prochaska, H.J.; Talalay, P. Mouse liver NAD(P)H:quinone acceptor oxidoreductase: protein sequence analysis by tandem mass spectrometry, cDNA cloning, expression in Escherichia coli, and enzyme activity analysis (1994), Protein Sci., 3, 1296-1304.
[Chen 1995a] Chen, S.; Knox, R.; Lewis, A.D.; Friedlos, F.; Workman, P.; Deng, P.S.K.; Fung, M.; Ebenstein, D.; Wu, K.; Tsai, T.M. Catalytic properties of NAD(P)H:quinone acceptor oxidoreductase: study involving mouse, rat, human, and mouse-rat chimeric enzymes (1995), Mol. Pharmacol., 47, 934-939.
[Wu 1997] Wu, K.; Knox, R.; Sun, X.Z.; Joseph, P.; Jaiswal, A.K.; Zhang, D.; Deng, P.S.K.; Chen, S. Catalytic properties of NAD(P)H:quinone oxidoreductase-2 (NQO2), a dihydronicotinamide riboside dependent oxidoreductase (1997), Arch. Biochem. Biophys., 347, 221-228.
[Phillips 1999] Phillips, R.M. Inhibition of DT-diaphorase (NAD(P)H:quinone oxidoreductase, EC 1.6.99.2) by 5,6-dimethylxanthenone-4-acetic acid (DMXAA) and flavone-8-acetic acid (FAA): implications for bioreductive drug development (1999), Biochem. Pharmacol., 58, 303-310.
[Faig 2000] Faig, M.; Bianchet, M.A.; Talalay, P.; Chen, S.; Winski, S.; Ross, D.; Amzel, L.M. Structures of recombinant human and mouse NAD(P)H:quinone oxidoreductases: species comparison and structural changes with substrate binding and release (2000), Proc. Natl. Acad. Sci. USA, 97, 3177-3182.
[Pink 2000] Pink, J.J.; Planchon, S.M.; Tagliarino, C.; Varnes, M.E.; Siegel, D.; Boothman, D.A. NAD(P)H:quinone oxidoreductase activity is the principal determinant of beta-lapachone cytotoxicity (2000), J. Biol. Chem., 275, 5416-5424.
[Swann 2001] Swann, E.; Barraja, P.; Oberlander, A.M.; Gardipee, W.T.; Hudnott, A.R.; Beall, H.D.; Moody, C.J. Indolequinone antitumor agents: correlation between quinone structure and rate of metabolism by recombinant human NAD(P)H:quinone oxidoreductase. Part 2 (2001), J. Med. Chem., 44, 3311-3319.
[Winski 2001] Winski, S.L.; Faig, M.; Bianchet, M.A.; Siegel, D.; Swann, E.; Fung, K.; Duncan, M.W.; Moody, C.J.; Amzel, L.M.; Ross, D. Characterization of a mechanism-based inhibitor of NAD(P)H:quinone oxidoreductase 1 by biochemical, X-ray crystallographic, and mass spectrometric approaches (2001), Biochemistry, 40, 15135-15142.
[Vella 2005] Vella, F.; Ferry, G.; Delagrange, P.; Boutin, J.A. NRH:quinone reductase 2: an enzyme of surprises and mysteries (2005), Biochem. Pharmacol., 71, 1-12.
[Stiborova 2003] Stiborova, M.; Frei, E.; Sopko, B.; Sopkova, K.; Markova, V.; Lankova, M.; Kumstyrova, T.; Wiessler, M.; Schmeiser, H.H. Human cytosolic enzymes involved in the metabolic activation of carcinogenic aristolochic acid: evidence for reductive activation by human NAD(P)H:quinone oxidoreductase (2003), Carcinogenesis, 24, 1695-1703.
[Gustafson 2003] Gustafson, D.L.; Siegel, D.; Rastatter, J.C.; Merz, A.L.; Parpal, J.C.; Kepa, J.K.; Ross, D.; Long, M.E. Kinetics of NAD(P)H:quinone oxidoreductase I (NQO1) inhibition by mitomycin C in vitro and in vivo (2003), J. Pharmacol. Exp. Ther., 305, 1079-1086.
[SantaCruz 2004] SantaCruz, K.S.; Yazlovitskaya, E.; Collins, J.; Johnson, J.; DeCarli, C. Regional NAD(P)H:quinone oxidoreductase activity in Alzheimer's disease (2004), Neurobiol. Aging, 25, 63-69.
[Asher 2006] Asher, G.; Dym, O.; Tsvetkov, P.; Adler, J.; Shaul, Y. The crystal structure of NAD(P)H quinone oxidoreductase 1 in complex with its potent inhibitor dicoumarol (2006), Biochemistry, 45, 6372-6378.
[Guo 2005] Guo, W.; Reigan, P.; Siegel, D.; Zirrolli, J.; Gustafson, D.; Ross, D. Formation of 17-allylamino-demethoxygeldanamycin (17-AAG) hydroquinone by NAD(P)H:quinone oxidoreductase 1: role of 17-AAG hydroquinone in heat shock protein 90 inhibition (2005), Cancer Res., 65, 10006-10015.
[Lyn-Cook 2006] Lyn-Cook, B.D.; Yan-Sanders, Y.; Moore, S.; Taylor, S.; Word, B.; Hammons, G.J. Increased levels of NAD(P)H: quinone oxidoreductase 1 (NQO1) in pancreatic tissues from smokers and pancreatic adenocarcinomas: A potential biomarker of early damage in the pancreas (2006), Cell Biol. Toxicol., 22, 73-80.
[Han 2007] Han, E.H.; Hwang, Y.P.; Jeong, T.C.; Lee, S.S.; Shin, J.G.; Jeong, H.G. Eugenol inhibit 7,12-dimethylbenz[a]anthracene-induced genotoxicity in MCF-7 cells: Bifunctional effects on CYP1 and NAD(P)H:quinone oxidoreductase (2007), FEBS Lett., 581, 749-756.
[Lee 2005] Lee, Y.Y.; Westphal, A.H.; de Haan, L.H.; Aarts, J.M.; Rietjens, I.M.; van Berkel, W.J. Human NAD(P)H:quinone oxidoreductase inhibition by flavonoids in living cells (2005), Free Radic. Biol. Med., 39, 257-265.
[van Horssen 2006] van Horssen, J.; Schreibelt, G.; Bo, L.; Montagne, L.; Drukarch, B.; van Muiswinkel, F.L.; de Vries, H.E. NAD(P)H:quinone oxidoreductase 1 expression in multiple sclerosis lesions (2006), Free Radic. Biol. Med., 41, 311-317.
[Foppoli 2005] Foppoli, C.; De Marco, F.; Blarzino, C.; Perluigi, M.; Cini, C.; Coccia, R. Biological response of human diploid keratinocytes to quinone-producing compounds: role of NAD(P)H:quinone oxidoreductase 1 (2005), Int. J. Biochem. Cell Biol., 37, 852-863.
[AbuKhader 2005] AbuKhader, M.; Heap, J.; De Matteis, C.; Kellam, B.; Doughty, S.W.; Minton, N.; Paoli, M. Binding of the anticancer prodrug CB1954 to the activating enzyme NQO2 revealed by the crystal structure of their complex (2005), J. Med. Chem., 48, 7714-7719.
[Guo 2006] Guo, W.; Reigan, P.; Siegel, D.; Zirrolli, J.; Gustafson, D.; Ross, D. The bioreduction of a series of benzoquinone ansamycins by NAD(P)H:quinone oxidoreductase 1 to more potent heat shock protein 90 inhibitors, the hydroquinone ansamycins (2006), Mol. Pharmacol., 70, 1194-1203.
[van der Logt 2006] van der Logt, E.M.; Bergevoet, S.M.; Roelofs, H.M.; Te Morsche, R.H.; Dijk, Y.; Wobbes, T.; Nagengast, F.M.; Peters, W.H. Role of epoxide hydrolase, NAD(P)H:quinone oxidoreductase, cytochrome P450 2E1 or alcohol dehydrogenase genotypes in susceptibility to colorectal cancer (2006), Mutat. Res., 593, 39-49.
[Covarrubias 2006] Covarrubias, V.G.; Lakhman, S.S.; Forrest, A.; Relling, M.V.; Blanco, J.G. Higher activity of polymorphic NAD(P)H:quinone oxidoreductase in liver cytosols from blacks compared to whites (2006), Toxicol. Lett., 164, 249-258.
[Moffit 2007] Moffit, J.S.; Aleksunes, L.M.; Kardas, M.J.; Slitt, A.L.; Klaassen, C.D.; Manautou, J.E. Role of NAD(P)H:quinone oxidoreductase 1 in clofibrate-mediated hepatoprotection from acetaminophen (2007), Toxicology, 230, 197-206.
[Aleksunes 2006] Aleksunes, L.M.; Goedken, M.; Manautou, J.E. Up-regulation of NAD(P)H quinone oxidoreductase 1 during human liver injury (2006), World J. Gastroenterol., 12, 1937-1940.
[Ergen 2008] Ergen, H.A.; Gormus, U.; Narter, F.; Zeybek, U.; Bulgurcuoglu, S.; Isbir, T. Investigation of NAD(P)H:quinone oxidoreductase 1 (NQO1) C609T polymorphism in prostate cancer (2008), Anticancer Res., 27, 4107-4110.
[Joung 2007] Joung, E.J.; Li, M.H.; Lee, H.G.; Somparn, N.; Jung, Y.S.; Na, H.K.; Kim, S.H.; Cha, Y.N.; Surh, Y.J. Capsaicin induces heme oxygenase-1 expression in HepG2 cells via activation of PI3K-Nrf2 signaling: NAD(P)H:quinone oxidoreductase as a potential target (2007), Antioxid. Redox Signal., 9, 2087-2098.
[Blanco 2008] Blanco, J.G.; Leisenring, W.M.; Gonzalez-Covarrubias, V.M.; Kawashima, T.I.; Davies, S.M.; Relling, M.V.; Robison, L.L.; Sklar, C.A.; Stovall, M.; Bhatia, S. Genetic polymorphisms in the carbonyl reductase 3 gene CBR3 and the NAD(P)H:quinone oxidoreductase 1 gene NQO1 in patients who developed anthracycline-related congestive heart failure after childhood cancer (2008), Cancer, 112, 2789-2795.
[Wang 2008] Wang, Y.H.; Lee, Y.H.; Tseng, P.T.; Shen, C.H.; Chiou, H.Y. Human NAD(P)H:quinone oxidoreductase 1 (NQO1) and sulfotransferase 1A1 (SULT1A1) polymorphisms and urothelial cancer risk in Taiwan (2008), J. Cancer Res. Clin. Oncol., 134, 203-209.
[Colucci 2007] Colucci, M.A.; Reigan, P.; Siegel, D.; Chilloux, A.; Ross, D.; Moody, C.J. Synthesis and evaluation of 3-aryloxymethyl-1,2-dimethylindole-4,7-diones as mechanism-based inhibitors of NAD(P)H:quinone oxidoreductase 1 (NQO1) activity (2007), J. Med. Chem., 50, 5780-5789.
[Hassani 2008] Hassani, M.; Cai, W.; Koelsch, K.H.; Holley, D.C.; Rose, A.S.; Olang, F.; Lineswala, J.P.; Holloway, W.G.; Gerdes, J.M.; Behforouz, M.; Beall, H.D. Lavendamycin antitumor agents: structure-based design, synthesis, and NAD(P)H:quinone oxidoreductase 1 (NQO1) model validation with molecular docking and biological studies (2008), J. Med. Chem., 51, 3104-3115.
[Fagerholm 2008] Fagerholm, R.; Hofstetter, B.; Tommiska, J.; Aaltonen, K.; Vrtel, R.; Syrjaekoski, K.; Kallioniemi, A.; Kilpivaara, O.; Mannermaa, A.; Kosma, V.M.; Uusitupa, M.; Eskelinen, M.; Kataja, V.; Aittomaeki, K.; von Smitten, K.; Heikkilae, P.; Lukas, J.; Holli, K.; Bartkova, J.; Blomqvist, C.; Bartek, J. NAD(P)H:quinone oxidoreductase 1 NQO1*2 genotype (P187S) is a strong prognostic and predictive factor in breast cancer (2008), Nat. Genet., 40, 844-853.
[Tijhuis 2008] Tijhuis, M.J.; Boerboom, A.M.; Visker, M.H.; Op den Camp, L.; Nagengast, F.M.; Tan, A.C.; Rietjens, I.M.; Kok, F.J.; Aarts, J.M.; Kampman, E. The influence of fruit and vegetable consumption and genetic variation on NAD(P)H:quinone oxidoreductase (NQO1) phenotype in an endoscopy-based population (2008), Nutr. Cancer, 60, 204-215.
[Reigan 2007] Reigan, P.; Colucci, M.A.; Siegel, D.; Chilloux, A.; Moody, C.J.; Ross, D. Development of indolequinone mechanism-based inhibitors of NAD(P)H:quinone oxidoreductase 1 (NQO1): NQO1 inhibition and growth inhibitory activity in human pancreatic MIA PaCa-2 cancer cells (2007), Biochemistry, 46, 5941-5950.
[Jia 2008] Jia, Z.; Zhu, H.; Misra, H.P.; Li, Y. Potent induction of total cellular GSH and NQO1 as well as mitochondrial GSH by 3H-1,2-dithiole-3-thione in SH-SY5Y neuroblastoma cells and primary human neurons: protection against neurocytotoxicity elicited by dopamine, 6-hydroxydopamine, 4-hydroxy-2-no (2008), Brain Res., 1197, 159-169.
[Isbir 2008] Isbir, C.S.; Ergen, A.; Tekeli, A.; Zeybek, U.; Gormus, U.; Arsan, S. The effect of NQO1 polymorphism on the inflammatory response in cardiopulmonary bypass (2008), Cell Biochem. Funct., 26, 534-538.
[Song 2008] Song, C.W.; Chae, J.J.; Choi, E.K.; Hwang, T.S.; Kim, C.; Lim, B.U.; Park, H.J. Anti-cancer effect of bio-reductive drug beta-lapachon is enhanced by activating NQO1 with heat shock (2008), Int. J. Hyperthermia, 24, 161-169.
[Nolan 2007] Nolan, K.A.; Zhao, H.; Faulder, P.F.; Frenkel, A.D.; Timson, D.J.; Siegel, D.; Ross, D.; Burke, T.R.; Stratford, I.J.; Bryce, R.A. Coumarin-based inhibitors of human NAD(P)H:quinone oxidoreductase-1. Identification, structure-activity, off-target effects and in vitro human pancreatic cancer toxicity (2007), J. Med. Chem., 50, 6316-6325.
[Kim 2008a] Kim, Y.J.; Choi, J.Y.; Paek, D.; Chung, H.W. Association of the NQO1, MPO, and XRCC1 polymorphisms and chromosome damage among workers at a petroleum refinery (2008), J. Toxicol. Environ. Health A, 71, 333-341.
[Begleiter 2008] Begleiter, A.; Hewitt, D.; Gibson, S.B.; Johnston, J.B. Investigation of an NQO1 polymorphism as a possible risk and prognostic factor for chronic lymphocytic leukemia (2008), Leuk. Res., 33, 74-81.
[Choi 2007] Choi, E.K.; Terai, K.; Ji, I.M.; Kook, Y.H.; Park, K.H.; Oh, E.T.; Griffin, R.J.; Lim, B.U.; Kim, J.S.; Lee, D.S.; Boothman, D.A.; Loren, M.; Song, C.W.; Park, H.J. Upregulation of NAD(P)H:quinone oxidoreductase by radiation potentiates the effect of bioreductive beta-lapachone on cancer cells (2007), Neoplasia, 9, 634-642.
[Sripathy 2008] Sripathy, S.P.; Chaplin, L.J.; Gaikwad, N.W.; Rogan, E.G.; Montano, M.M. hPMC2 is required for recruiting an ERbeta coactivator complex to mediate transcriptional upregulation of NQO1 and protection against oxidative DNA damage by tamoxifen (2008), Oncogene, 27, 6376-6384.
[Newsome 2007] Newsome, J.J.; Colucci, M.A.; Hassani, M.; Beall, H.D.; Moody, C.J. Benzimidazole- and benzothiazole-quinones: excellent substrates for NAD(P)H:quinone oxidoreductase 1 (2007), Org. Biomol. Chem., 5, 3665-3673.
[Colucci 2008] Colucci, M.A.; Moody, C.J.; Couch, G.D. Natural and synthetic quinones and their reduction by the quinone reductase enzyme NQO1: from synthetic organic chemistry to compounds with anticancer potential (2008), Org. Biomol. Chem., 6, 637-656.
[Bianchet 2008] Bianchet, M.A.; Erdemli, S.B.; Amzel, L.M. Structure, function, and mechanism of cytosolic quinone reductases (2008), Vitam. Horm., 78, 63-84.
[Cabello 2009] Cabello, C.M.; Bair, W.B.; Bause, A.S.; Wondrak, G.T. Antimelanoma activity of the redox dye DCPIP (2,6-dichlorophenolindophenol) is antagonized by NQO1 (2009), Biochem. Pharmacol., 78, 344-354.
[Nolan 2010] Nolan, K.A.; Scott, K.A.; Barnes, J.; Doncaster, J.; Whitehead, R.C.; Stratford, I.J. Pharmacological inhibitors of NAD(P)H quinone oxidoreductase, NQO1: structure/activity relationships and functional activity in tumour cells (2010), Biochem. Pharmacol., 80, 977-981.
[Gonzalez-Aragon 2010] Gonzalez-Aragon, D.; Alcain, F.J.; Ariza, J.; Jodar, L.; Barbarroja, N.; Lopez-Pedrera, C.; Villalba, J.M. ES936 stimulates DNA synthesis in HeLa cells independently on NAD(P)H:quinone oxidoreductase 1 inhibition, through a mechanism involving p38 MAPK (2010), Chem. Biol. Interact., 186, 174-183.
[Nolan 2009] Nolan, K.A.; Doncaster, J.R.; Dunstan, M.S.; Scott, K.A.; Frenkel, A.D.; Siegel, D.; Ross, D.; Barnes, J.; Levy, C.; Leys, D.; Whitehead, R.C.; Stratford, I.J.; Bryce, R.A. Synthesis and biological evaluation of coumarin-based inhibitors of NAD(P)H: quinone oxidoreductase-1 (NQO1) (2009), J. Med. Chem., 52, 7142-7156.
[Douglas 2009] Douglas, M.; Lim, A.R.; Porter, J.R.; West, K.; Pink, M.M.; Ge, J.; Wylie, A.A.; Tibbits, T.T.; Biggs, K.; Curtis, M.; Palombella, V.J.; Adams, J.; Fritz, C.C.; Normant, E. The antiproliferative activity of the heat shock protein 90 inhibitor IPI-504 is not dependent on NAD(P)H:quinone oxidoreductase 1 activity in vivo (2009), Mol. Cancer Ther., 8, 3369-3378.
[Adler 2010] Adler, J.; Reuven, N.; Kahana, C.; Shaul, Y. c-Fos proteasomal degradation is activated by a default mechanism, and its regulation by NAD(P)H:quinone oxidoreductase 1 determines c-Fos serum response kinetics (2010), Mol. Cell. Biol., 30, 3767-3778.
[Mendoza 2012] Mendoza, M.F.; Hollabaugh, N.M.; Hettiarachchi, S.U.; McCarley, R.L. Human NAD(P)H:quinone oxidoreductase type I (hNQO1) activation of quinone propionic acid trigger groups (2012), Biochemistry, 51, 8014-8026.
[Zhang 2011] Zhang, W.; Go, M.L. Methoxylation of resveratrol: effects on induction of NAD(P)H quinone-oxidoreductase 1 (NQO1) activity and growth inhibitory properties (2011), Bioorg. Med. Chem. Lett., 21, 1032-1035.
[Burke 2011] Burke, P.J.; Wong, L.C.; Jenkins, T.C.; Knox, R.J.; Stanforth, S.P. The synthesis of 2-nitroaryl-1,2,3,4-tetrahydroisoquinolines, nitro-substituted 5,6-dihydrobenzimidazo[2,1-a]isoquinoline N-oxides and related heterocycles as potential bioreducible substrates for the enzymes NAD(P)H: quinone oxidoreductase 1 and E. coli (2011), Bioorg. Med. Chem. Lett., 21, 7447-7450.
[Siegel 2011] Siegel, D.; Shieh, B.; Yan, C.; Kepa, J.K.; Ross, D. Role for NAD(P)H:quinone oxidoreductase 1 and manganese-dependent superoxide dismutase in 17-(allylamino)-17-demethoxygeldanamycin-induced heat shock protein 90 inhibition in pancreatic cancer cells (2011), J. Pharmacol. Exp. Ther., 336, 874-880.
[Rougee 2016] Rougee, L.R.; Riches, Z.; Berman, J.M.; Collier, A.C. The ontogeny and population variability of human hepatic NADPH dehydrogenase quinone oxido-reductase 1 (NQO1) (2016), Drug Metab. Dispos., 44, 967-974 .
[Newsome 2013] Newsome, J.J.; Hassani, M.; Swann, E.; Bibby, J.M.; Beall, H.D.; Moody, C.J. Benzofuran-, benzothiophene-, indazole- and benzisoxazole-quinones excellent substrates for NAD(P)H quinone oxidoreductase 1 (2013), Bioorg. Med. Chem., 21, 2999-3009 .
[Sasaki 2014] Sasaki, J.; Sano, K.; Hagimori, M.; Yoshikawa, M.; Maeda, M.; Mukai, T. Synthesis and in vitro evaluation of radioiodinated indolequinones targeting NAD(P)H quinone oxidoreductase 1 for internal radiation therapy (2014), Bioorg. Med. Chem., 22, 6039-6046 .
[Bian 2015] Bian, J.; Xu, L.; Deng, B.; Qian, X.; Fan, J.; Yang, X.; Liu, F.; Xu, X.; Guo, X.; Li, X.; Sun, H.; You, Q.; Zhang, X. Synthesis and evaluation of (+-)-dunnione and its ortho-quinone analogues as substrates for NAD(P)H quinone oxidoreductase 1 (NQO1) (2015), Bioorg. Med. Chem. Lett., 25, 1244-1248 .
[Nagata 2013] Nagata, M.; Kimura, T.; Suzumura, T.; Kira, Y.; Nakai, T.; Umekawa, K.; Tanaka, H.; Matsuura, K.; Mitsuoka, S.; Yoshimura, N.; Oka, T.; Kudoh, S.; Hirata, K. C609T polymorphism of NADPH quinone oxidoreductase 1 correlates clinical hematological toxicities in lung cancer patients treated with amrubicin (2013), Clin. Med. Insights Oncol., 7, 31-39 .
[Zhang 2017a] Zhang, X.; Han, K.; Yuan, D.H.; Meng, C.Y. Overexpression of NAD(P)H quinone oxidoreductase 1 inhibits hepatocellular carcinoma cell proliferation and induced apoptosis by activating AMPK/PGC-1alpha pathway (2017), DNA Cell Biol., 36, 256-263 .
[Bian 2017] Bian, J.; Li, X.; Xu, L.; Wang, N.; Qian, X.; You, Q.; Zhang, X. Affinity-based small fluorescent probe for NAD(P)H quinone oxidoreductase 1 (NQO1). Design, synthesis and pharmacological evaluation (2017), Eur. J. Med. Chem., 127, 828-839 .
[Lienhart 2014] Lienhart, W.D.; Gudipati, V.; Uhl, M.K.; Binter, A.; Pulido, S.A.; Saf, R.; Zangger, K.; Gruber, K.; Macheroux, P. Collapse of the native structure caused by a single amino acid exchange in human NAD(P)H quinone oxidoreductase (2014), FEBS J., 281, 4691-4704 .
[Lienhart 2017] Lienhart, W.D.; Strandback, E.; Gudipati, V.; Koch, K.; Binter, A.; Uhl, M.K.; Rantasa, D.M.; Bourgeois, B.; Madl, T.; Zangger, K.; Gruber, K.; Macheroux, P. Catalytic competence, structure and stability of the cancer-associated R139W variant of the human NAD(P)H quinone oxidoreductase 1 (NQO1) (2017), FEBS J., 284, 1233-1245 .
[Glorieux 2016] Glorieux, C.; Sandoval, J.M.; Dejeans, N.; Ameye, G.; Poirel, H.A.; Verrax, J.; Calderon, P.B. Overexpression of NAD(P)H quinone oxidoreductase 1 (NQO1) and genomic gain of the NQO1 locus modulates breast cancer cell sensitivity to quinones (2016), Life Sci., 145, 57-65 .
[Bang 2017] Bang, H.; Park, S.; Saeidi, S.; Na, H.; Surh, Y. Docosahexaenoic acid induces expression of heme oxygenase-1 and NAD(P)H Quinone oxidoreductase through activation of Nrf2 in human mammary epithelial cells (2017), Molecules, 22, E969 .
[Gayam 2016] Gayam, S.R.; Venkatesan, P.; Sung, Y.M.; Sung, S.Y.; Hu, S.H.; Hsu, H.Y.; Wu, S.P. An NAD(P)H quinone oxidoreductase 1 (NQO1) enzyme responsive nanocarrier based on mesoporous silica nanoparticles for tumor targeted drug delivery in vitro and in vivo (2016), Nanoscale, 8, 12307-12317 .
[Cui 2014] Cui, X.; Jin, T.; Wang, X.; Jin, G.; Li, Z.; Lin, L. NAD(P)H quinone oxidoreductase-1 overexpression predicts poor prognosis in small cell lung cancer (2014), Oncol. Rep., 32, 2589-2595 .
[Okubo 2016] Okubo, A.; Yasuhira, S.; Shibazaki, M.; Takahashi, K.; Akasaka, T.; Masuda, T.; Maesawa, C. NAD(P)H dehydrogenase, quinone 1 (NQO1), protects melanin-producing cells from cytotoxicity of rhododendrol (2016), Pigment cell Melanoma Res., 29, 309-316 .
[Kasai 2016] Kasai, S.; Arakawa, N.; Okubo, A.; Shigeeda, W.; Yasuhira, S.; Masuda, T.; Akasaka, T.; Shibazaki, M.; Maesawa, C. NAD(P)H quinone oxidoreductase-1 expression sensitizes malignant melanoma cells to the HSP90 inhibitor 17-AAG (2016), PLoS ONE, 11, e0153181 .
[Zhang 2017b] Zhang, Y.; den Braver-Sewradj, S.P.; Vos, J.C.; Vermeulen, N.P.E.; Commandeur, J.N.M. Human glutathione S-transferases- and NAD(P)H quinone oxidoreductase 1-catalyzed inactivation of reactive quinoneimines of amodiaquine and N-desethylamodiaquine Possible implications for susceptibility to amodiaquine-induced liver toxicity (2017), Toxicol. Lett., 275, 83-91 .